Reaction: dTDP-3-methyl-4-oxo-2,6-dideoxy-D-glucose 5-epimerase
KEGG reaction R08934

## Equation
dTDP-3-methyl-4-oxo-2,6-dideoxy-D-glucose <=> dTDP-3-methyl-4-oxo-2,6-dideoxy-L-allose

## Compounds
* dTDP-3-methyl-4-oxo-2,6-dideoxy-L-allose (C11915, C17H26N2O14P2)
* dTDP-3-methyl-4-oxo-2,6-dideoxy-D-glucose (C18035, C17H26N2O14P2)

## Substrate-product pairs
* dTDP-3-methyl-4-oxo-2,6-dideoxy-L-allose / dTDP-3-methyl-4-oxo-2,6-dideoxy-D-glucose (RC01518)

## Pathways
* Polyketide sugar unit biosynthesis (map00523)
* Metabolic pathways (map01100)
* Biosynthesis of secondary metabolites (map01110)
* Biosynthesis of nucleotide sugars (map01250)

## Modules
* dTDP-L-mycarose biosynthesis (M00798)

## Enzymes
* (EC 5.1.3.-)

## Orthologs
* NDP-hexose 5-epimerase (tylCVII, tylK, K13316)
* 5-epimerase (evaD, eryBVII, K16438)
